IL6
Source: NetPath, through Pathway Commons. Organism: Homo sapiens.
The pairs below are inferred automatically from reactions and complexes. Any citations are for those, not for the pair itself.

Relations between its molecules:
CDK5 changes the state of MAPT [PMID 7706316, 8318230, 8506352, 8858002, 8930358, 8999860 and 278 more].
EP300 changes the state of STAT3 [PMID 15653507, 16285960].
JAK1 changes the state of BTK [PMID 1652056, 7530500, 7982920, 8052307, 9029085, 9178903 and 26 more].
JAK2 changes the state of IL6ST [PMID 7812050, 9278309, 9351438, 10857556, 11983158, 12734330 and 4 more].
CDK5 controls phosphorylation of MAPT [PMID 7706316, 8318230, 8506352, 8858002, 8930358, 8999860 and 277 more].
JAK1 controls phosphorylation of BTK [PMID 7530500, 9178903].
JAK2 controls phosphorylation of IL6ST [PMID 7812050, 9278309, 9351438, 10857556, 12773095, 15541651].
MAP3K7 controls phosphorylation of MAP2K6 [PMID 8533096, 8622669, 8663074, 8974401, 9362518, 9564042 and 29 more].
PRKCD controls phosphorylation of STAT3 [PMID 7537214, 7543024, 7678052, 8140422, 8164674, 8272872 and 197 more].
Found in complexes with one another: IL6, IL6R, IL6ST [PMID 12773095, 15561601].
Found in complexes with one another: IL6ST, PTPN11 [PMID 15677447].
Found in complexes with one another: GAB1, PTPN11 [PMID 10871282].
Found in complexes with one another: MAP3K7, STAT3 [PMID 15764709].
Found in complexes with one another: PRKCD, STAT3 [PMID 12361954].
Found in complexes with one another: CREBBP, NCOA1 [PMID 11971985].
Found in complexes with one another: PIK3R1, PIK3R2.
AR interacts with NCOA1 [PMID 10454563, 10567563, 10601285, 10731636, 11096094, 12163482 and 7 more]; STAT3 [PMID 10786674, 11071847, 11322786, 11751884, 12804609, 35785414].
BTK interacts with IL6ST [PMID 7530500].
CBL interacts with PTPN11 [PMID 11157475, 17330819, 18519587].
CDK9 interacts with IL6ST [PMID 12386808].
CEBPB interacts with NFKB1 [PMID 1518839, 11160296]; STAT3 [PMID 11134330, 18203738].
CREBBP interacts with STAT3 [PMID 11239394, 11773079, 15649887, 15653507, 16414977].
DAXX interacts with STAT3 [PMID 16331268].
ERBB2 interacts with IL6ST [PMID 9590694, 11821958]; SHC1 [PMID 8665853, 9019162, 9590694, 9710588, 9756944, 10085134 and 8 more].
ERBB3 interacts with SHC1 [PMID 8665853, 9019162, 9590694, 9694850, 9756944, 11546794 and 6 more].
FES interacts with IL6ST [PMID 7538109].
FOS interacts with HNF1A [PMID 11134330]; STAT3 [PMID 11134330, 11356008, 15950906].
GAB1 interacts with GRB2 [PMID 8596638, 9242692, 9804835, 9890893, 10871282, 10913131 and 12 more]; PIK3R1 [PMID 8596638, 9632795, 9658397, 9804835, 9891995, 10978177 and 7 more]; PIK3R2 [PMID 8596638, 9632795, 9804835, 11278704, 24728074]; PTPN11 [PMID 8596638, 9632795, 9658397, 9804835, 10788507, 11278704 and 17 more].
GAB2 interacts with GRB2 [PMID 9660791, 9885561, 9973481, 10391903, 10849428, 10913131 and 18 more]; PTPN11 [PMID 8596638, 9660791, 9885561, 10068651, 10391903, 10788507 and 24 more].
GRB2 interacts with IL6ST [PMID 7963520, 9013873]; PTPN11 [PMID 7522233, 7523381, 7534299, 8041791, 8647120, 8702859 and 32 more]; SHC1 [PMID 7505797, 7514169, 7515480, 7516467, 7524086, 7529871 and 115 more]; SOS1 [PMID 7510700, 7514169, 7516467, 7527391, 7559490, 7628388 and 64 more]; VAV1 [PMID 7525306, 7651724, 7809090, 8621483, 8647120, 8900182 and 7 more].
HCK interacts with IL6ST [PMID 9406996, 11689697].
HDAC1 interacts with STAT3 [PMID 15653507, 15870198, 16285960, 22116549, 22750444].
HNF1A interacts with STAT3 [PMID 11134330].
HRAS interacts with PIK3R1 [PMID 9150145, 10212255, 11313862, 15021914, 17540175, 20080631 and 2 more]; PIK3R2 [PMID 11313862, 15021914].
HSP90AA1 interacts with STAT3 [PMID 12559950, 34987637].
IL6 interacts with IL6R [PMID 2261637, 2788034, 7744001, 7893704, 8325898, 8635575 and 14 more]; IL6ST [PMID 2261637, 2788034, 7744001, 9295319, 9694899, 10427501 and 8 more].
IL6R interacts with IL6ST [PMID 2261637, 2788034, 9295319, 9694899, 10427501, 11238858 and 5 more].
IL6ST interacts with JAK1 [PMID 7896787, 8272872, 8272873, 9388212, 11468294, 11557047 and 2 more]; JAK2 [PMID 7896787, 8174677, 8272873, 9388212]; LYN [PMID 9406996]; PRKCD [PMID 12361954]; PTPN11 [PMID 8978300, 9195977, 9388212, 9632795, 9794795, 9815779 and 4 more]; SHC1 [PMID 7963520, 9126968]; SOCS3 [PMID 10777583, 12403768, 24438103, 32548823]; STAT1 [PMID 8662591, 8662795]; STAT3 [PMID 8272872, 8662591, 8662795, 12040451, 12361954, 36112698]; TEC [PMID 7530500]; VAV1 [PMID 9013873].
JAK1 interacts with PIK3R1, PIK3R2 [PMID 9774657, 15021914]; PTPN11 [PMID 8995399, 9794795, 12270932, 12403768]; TEC [PMID 9178903].
JAK2 interacts with PTPN11 [PMID 7559603, 8598196, 8639815, 8912646, 8995399, 9442080 and 2 more]; SHC1 [PMID 7535773, 7628388, 8808687, 9126968, 9484913]; TEC [PMID 9178903, 9473212].
JUN interacts with STAT3 [PMID 10490649, 11134330, 11356008].
MAP2K4 interacts with PRKCD [PMID 11335711].
MAP3K7 interacts with NLK [PMID 15764709, 20194509, 25241761]; STAT3 [PMID 15764709, 32229191].
MAPK1 interacts with VAV1 [PMID 8900182, 9013873].
MAPK3 interacts with STAT3 [PMID 11350938, 11780390].
NCOA1 interacts with STAT3 [PMID 11773079, 15313931, 15530426, 16414977, 17471507].
NLK interacts with STAT3 [PMID 15764709].
PIAS3 interacts with STAT3 [PMID 9724754, 11429412, 12804609, 18037959, 19569236, 19903771 and 2 more].
PIK3R1 interacts with PTPN11 [PMID 8647120, 9361008, 9565634, 9590209, 9632795, 9660791 and 9 more]; STAT3 [PMID 15021914, 25814554]; TEC [PMID 9178903].
PIK3R2 interacts with PTPN11 [PMID 9590209, 9632795, 9660791, 16371368, 19380743, 35384245]; STAT3 [PMID 15021914, 25814554]; TEC [PMID 9178903].
PRKCD interacts with STAT3 [PMID 10446219, 11335711, 11350938].
PTK2B interacts with PTPN11 [PMID 10880513].
PTPN11 interacts with SIRPA [PMID 8943344, 10962556, 12483539, 15888547, 18450421, 19299420 and 2 more]; SOCS3 [PMID 10777583, 12403768, 17138568]; STAT3 [PMID 11594781, 12040451, 26775640]; TYK2 [PMID 9794795].
RAC1 interacts with VAV1 [PMID 10727406, 11287617, 16397238, 17145773, 18511940, 32203420].
SHC1 interacts with SOS1 [PMID 7520523, 7559490, 7760801, 8021500, 8235613, 8490966 and 16 more].
STAT1 interacts with STAT3 [PMID 8662591, 8710878, 9535918, 9794795, 11064148, 11594781 and 11 more].

Genes (53): AR, BTK, CBL, CDK5, CDK9, CEBPB, CREBBP, DAXX, EP300, ERBB2, ERBB3, FES, FOS, GAB1, GAB2, GRB2, HCK, HDAC1, HNF1A, HRAS, HSP90AA1, IL6, IL6R, IL6ST, JAK1, JAK2, JUN, LYN, MAP2K4, MAP2K6, MAP3K7, MAPK1, MAPK3, MAPT, NCOA1, NFKB1, NLK, PIAS3, PIK3R1, PIK3R2, PRKCD, PTK2B, PTPN11, RAC1, SHC1, SIRPA, SOCS3, SOS1, STAT1, STAT3, TEC, TYK2, VAV1